MNXR115788: NAD(P)H: cucurbitacin B delta23-oxidoreductase

Reaction: NAD(P) + 23,24-dihydrocucurbitacin B = NAD(P)H + cucurbitacin B
Not balanced or not checked.
Compounds:
- NAD(P) (MNXM137; metacycM:NAD-P-OR-NOP), C21H25N7O14P2*, charge -1, SMILES [*]O[C@@H]1[C@H](O)[C@@H](COP(=O)([O-])OP(=O)([O-])OC[C@H]2O[C@@H]([N+]3=CC=CC(C(N)=O)=C3)[C@H](O)[C@@H]2O)O[C@H]1N1C=NC2=C(N)N=CN=C21
- 23,24-dihydrocucurbitacin B (MNXM3826; chebi:62217), C32H48O8, charge 0, SMILES CC(=O)OC(C)(C)CCC(=O)[C@](C)(O)[C@H]1[C@H](O)C[C@@]2(C)[C@@H]3CC=C4[C@@H](C[C@H](O)C(=O)C4(C)C)[C@]3(C)C(=O)C[C@]12C
- NAD(P)H (MNXM162231; metacycM:NADH-P-OR-NOP), C21H26N7O14P2*, charge -2, SMILES [*]O[C@@H]1[C@H](O)[C@@H](COP(=O)([O-])OP(=O)([O-])OC[C@H]2O[C@@H](N3C=CCC(C(N)=O)=C3)[C@H](O)[C@@H]2O)O[C@H]1N1C=NC2=C1N=CN=C2N
- cucurbitacin B (MNXM735349; chebi:3941), C32H46O8, charge 0, SMILES CC(=O)OC(C)(C)/C=C/C(=O)[C@](C)(O)[C@H]1[C@H](O)C[C@@]2(C)[C@@H]3CC=C4[C@@H](C[C@H](O)C(=O)C4(C)C)[C@]3(C)C(=O)C[C@]12C
EC numbers: 1.3.1.5 (cucurbitacin Delta(23)-reductase)

The same reaction in each source database:
- MetaCyc CUCURBITACIN-DELTA-23-REDUCTASE-RXN: 23,24-dihydrocucurbitacin B + NAD(P)+ <= cucurbitacin B + NAD(P)H + H+
- ModelSEED rxn19331 (NAD(P)H: cucurbitacin B delta23-oxidoreductase; 23,24-dihydrocucurbitacin:NAD(P)+ delta23-oxidoreductase; CUCURBITACIN-DELTA-23-REDUCTASE-RXN.c; cucurbitacin delta23-reductase): 23,24-dihydrocucurbitacin B + NAD-P-OR-NOP = H+ + Cucurbitacin B + NADH-P-OR-NOP
